Pathway figure: Working model of the role of LXR in Fgf21 gene regulation in mouse liver during fasting
Paper: Fasting-Induced FGF21 Is Repressed by LXR Activation via Recruitment of an HDAC3 Corepressor Complex in Mice. Amena Archer, et al. Mol Endocrinol.  December 1, 2012;26(12):1980-1990. PMC5416953, F5
Candidate Homo sapiens genes, from OCR of the figure and alias matching: HDAC3, POLL, POLI, DUX1, RORA

Caption: Working model of the role of LXR in Fgf21 gene regulation in mouse liver during fasting. A, In control mice, PPARα, LXRβ, RORα, and Rev-erbα reside on their respective response elements. LXRβ, RORα, and Rev-Erbα interact with an HDAC3-containing corepressor complex, and the Fgf21 gene is marginally expressed. B, Upon fasting, PPARα is activated, which leads to its interaction with a coactivator complex, clearance of the HDAC3 corepressor complex, Pol II recruitment, and marked induction of Fgf21 gene transcription. C, LXR activation by GW3965 during fasting results in increased recruitment of the LXRβ, RORα, and Rev-Erbα, resulting in the stabilization of the HDAC3/corepressor complex on the promoter. Increased heme synthesis (ALAS1 is induced) activates Rev-erbα that may in turn inhibit RORα-mediated transactivation. GW3965 activates an LXRα-dependent signaling pathway, not yet identified, that contributes to the repression of Fgf21 expression by GW3965. Interaction between the activated PPARα and the coactivator complex is weakened and Pol II recruitment is inhibited. The fasting induced transcription of Fgf21 is blunted.
